MNXR185302: reaction in the MetaNetX namespace

Reaction: Reduced flavin + O2 + 15,16-epoxydolabrene = Flavin + 3beta-hydroxy-15,16-epoxydolabrene + H2O
Not balanced or not checked.
Compounds:
- Reduced flavin (MNXM728242; seedM:cpd21035), C12H11N4O2*, charge 0, SMILES [*]N1C2=CC(C)=C(C)C=C2NC2C(=O)NC(=O)N=C21
- O2 (MNXM735438; chebi:15379), O2, charge 0, SMILES O=O
- 15,16-epoxydolabrene (MNXM746534; chebi:141821), C20H32O, charge 0, SMILES C=C1CCC[C@H]2[C@]3(C)CC[C@](C)(C4CO4)C[C@H]3CC[C@]12C
- Flavin (MNXM729101; seedM:cpd11630), C12H9N4O2*, charge 0, SMILES [*]N1C2=CC(C)=C(C)C=C2N=C2C(=O)NC(=O)N=C21
- 3beta-hydroxy-15,16-epoxydolabrene (MNXM746533; chebi:141820), C20H32O2, charge 0, SMILES C=C1[C@@H](O)CC[C@H]2[C@]3(C)CC[C@](C)(C4CO4)C[C@H]3CC[C@]12C
- H2O (WATER; mnx:WATER), H2O, charge 0, SMILES [H]O[H]
EC numbers: 1.14.14.cd

The same reaction in each source database:
- ModelSEED rxn43681: O2 + Reduced flavin + 15,16-epoxydolabrene = H2O + H+ + Flavin + 3beta-hydroxy-15,16-epoxydolabrene
